Gm572 (MGI:MGI:2685418)
GO-CAM causal activity model. Organism: Mus musculus.

Annotated activities:
- Ciroz acts causally upstream of or within heart development [mutant phenotype: PMID 25807483]
- Ciroz acts causally upstream of or within determination of left/right symmetry [mutant phenotype: PMID 25807483]
- Ciroz has no recorded molecular function [no data found: GO_REF:0000015]
Other statements:
- Ciroz has no recorded location [no data found: GO_REF:0000015]